RHEA:20780: guanylate kinase (part 2 of 2)

Enzyme classification: EC 2.7.4.8, guanylate kinase
Equation: GMP + ATP = GDP + ADP
Left side:
- GMP [guanosine 5'-monophosphate(2−)]: CHEBI:58115; formula C10H12N5O8P, charge -2; SMILES Nc1nc2c(ncn2[C@@H]2O[C@H](COP(=O)([O-])[O-])[C@@H](O)[C@H]2O)c(=O)[nH]1
- ATP [ATP(4−)]: CHEBI:30616; formula C10H12N5O13P3, charge -4; SMILES Nc1ncnc2c1ncn2[C@@H]1O[C@H](COP(=O)([O-])OP(=O)([O-])OP(=O)([O-])[O-])[C@@H](O)[C@H]1O
Right side:
- GDP [GDP(3−)]: CHEBI:58189; formula C10H12N5O11P2, charge -3; SMILES Nc1nc2c(ncn2[C@@H]2O[C@H](COP(=O)([O-])OP(=O)([O-])[O-])[C@@H](O)[C@H]2O)c(=O)[nH]1
- ADP [ADP(3−)]: CHEBI:456216; formula C10H12N5O10P2, charge -3; SMILES Nc1ncnc2c1ncn2[C@@H]1O[C@H](COP(=O)([O-])OP(=O)([O-])[O-])[C@@H](O)[C@H]1O
Reaction SMILES (left to right): NC1=NC2=C(N=CN2[C@@H]2O[C@H](COP(=O)([O-])[O-])[C@@H](O)[C@H]2O)C(=O)N1.NC1=NC=NC2=C1N=CN2[C@@H]1O[C@H](COP(=O)([O-])OP(=O)([O-])OP(=O)([O-])[O-])[C@@H](O)[C@H]1O>>NC1=NC2=C(N=CN2[C@@H]2O[C@H](COP(=O)([O-])OP(=O)([O-])[O-])[C@@H](O)[C@H]2O)C(=O)N1.NC1=NC=NC2=C1N=CN2[C@@H]1O[C@H](COP(=O)([O-])OP(=O)([O-])[O-])[C@@H](O)[C@H]1O
Status: approved, chemically balanced.
Gene Ontology function: GO:0004385 GMP kinase activity
Cross-references: Reactome R-HSA-73788.7; Reactome R-HSA-110133.7; EcoCyc GUANYL-KIN-RXN; MetaCyc GUANYL-KIN-RXN; KEGG R00332
Specific form of: a ribonucleoside 5'-phosphate + ATP = a ribonucleoside 5'-diphosphate + ADP (RHEA:24036)

- Mycoplasma capricolum subsp. capricolum (strain California kid / ATCC 27343 / NCTC 10154): gmk, Guanylate kinase (Q2SSR8)
- Mycoplasma mobile (strain ATCC 43663 / 163K / NCTC 11711) (Mesomycoplasma mobile): gmk, Guanylate kinase (Q6KH87; by sequence model)
- Mycoplasma mycoides subsp. mycoides SC (strain CCUG 32753 / NCTC 10114 / PG1): gmk, Guanylate kinase (Q6MU25)
- Mycoplasmoides gallisepticum (strain R(low / passage 15 / clone 2)) (Mycoplasma gallisepticum): gmk, Guanylate kinase (Q9KX62)
- Mycoplasmoides genitalium (strain ATCC 33530 / DSM 19775 / NCTC 10195 / G37) (Mycoplasma genitalium): gmk, Guanylate kinase (P47353)
- Mycoplasmoides pneumoniae (strain ATCC 29342 / M129 / Subtype 1) (Mycoplasma pneumoniae): gmk, Guanylate kinase (P75526)
- Mycoplasmopsis pulmonis (strain UAB CTIP) (Mycoplasma pulmonis): gmk, Guanylate kinase (Q98PN5; by sequence model)
- Mycoplasmopsis synoviae (strain 53) (Mycoplasma synoviae): gmk, Guanylate kinase (Q4A6S7; by sequence model)
- Myxococcus xanthus (strain DK1622): gmk, Guanylate kinase (Q1D3A6; by sequence model)
- Neisseria gonorrhoeae (strain ATCC 700825 / FA 1090): gmk, Guanylate kinase (Q5F775; by sequence model)
- Neisseria meningitidis serogroup A / serotype 4A (strain DSM 15465 / Z2491): gmk, Guanylate kinase (Q9JT96)
- Neisseria meningitidis serogroup B (strain ATCC BAA-335 / MC58): gmk, Guanylate kinase (Q9JYB5)
- Nitratidesulfovibrio vulgaris (strain ATCC 29579 / DSM 644 / CCUG 34227 / NCIMB 8303 / VKM B-1760 / Hildenborough) (Desulfovibrio vulgaris): gmk, Guanylate kinase (Q72DM9; by sequence model)
- Nitrobacter hamburgensis (strain DSM 10229 / NCIMB 13809 / X14): gmk, Guanylate kinase (Q1QKV7; by sequence model)
- Nitrobacter winogradskyi (strain ATCC 25391 / DSM 10237 / CIP 104748 / NCIMB 11846 / Nb-255): gmk, Guanylate kinase (Q3SRZ7; by sequence model)
- Nitrosococcus oceani (strain ATCC 19707 / BCRC 17464 / JCM 30415 / NCIMB 11848 / C-107): gmk, Guanylate kinase (Q3JBT3; by sequence model)
- Nitrosomonas europaea (strain ATCC 19718 / CIP 103999 / KCTC 2705 / NBRC 14298): gmk, Guanylate kinase (Q82SQ3; by sequence model)
- Nitrosospira multiformis (strain ATCC 25196 / NCIMB 11849 / C 71): gmk, Guanylate kinase (Q2YD10; by sequence model)
- Nocardia farcinica (strain IFM 10152): gmk, Guanylate kinase (Q5YTM7; by sequence model)
- Nostoc sp. (strain PCC 7120 / SAG 25.82 / UTEX 2576): gmk, Guanylate kinase (Q8Z0I7; by sequence model)
- Novosphingobium aromaticivorans (strain ATCC 700278 / DSM 12444 / CCUG 56034 / CIP 105152 / NBRC 16084 / F199): gmk, Guanylate kinase (Q2G9M5; by sequence model)
- Oceanobacillus iheyensis (strain DSM 14371 / CIP 107618 / JCM 11309 / KCTC 3954 / HTE831): gmk, Guanylate kinase (Q8ER28; by sequence model)
- Oleidesulfovibrio alaskensis (strain ATCC BAA-1058 / DSM 17464 / G20) (Desulfovibrio alaskensis): gmk, Guanylate kinase (Q30XT1; by sequence model)
- Onion yellows phytoplasma (strain OY-M): gmk, Guanylate kinase (P60554; by sequence model)
- Paraburkholderia xenovorans (strain LB400): gmk, Guanylate kinase (Q13V49; by sequence model)
- Paramagnetospirillum magneticum (strain ATCC 700264 / AMB-1) (Magnetospirillum magneticum): gmk, Guanylate kinase (Q2W9C3; by sequence model)
- Parasynechococcus marenigrum (strain WH8102): gmk, Guanylate kinase (Q7U570; by sequence model)
- Pasteurella multocida (strain Pm70): gmk, Guanylate kinase (P57888)
- Pectobacterium atrosepticum (strain SCRI 1043 / ATCC BAA-672) (Erwinia carotovora subsp. atroseptica): gmk, Guanylate kinase (Q6DB60; by sequence model)
- Pelagibacter ubique (strain HTCC1062): gmk, Guanylate kinase (Q4FMR1; by sequence model)
- Photobacterium profundum (strain SS9): gmk, Guanylate kinase (Q6LVP5; by sequence model)
- Photorhabdus laumondii subsp. laumondii (strain DSM 15139 / CIP 105565 / TT01) (Photorhabdus luminescens subsp. laumondii): gmk, Guanylate kinase (Q7N9P2; by sequence model)
- Polaromonas sp. (strain JS666 / ATCC BAA-500): gmk, Guanylate kinase (Q12DV7; by sequence model)
- Porphyromonas gingivalis (strain ATCC BAA-308 / W83): gmk, Guanylate kinase (Q7MWS7; by sequence model)
- Prochlorococcus marinus (strain MIT 9312): gmk, Guanylate kinase (Q31C67; by sequence model)
- Prochlorococcus marinus (strain MIT 9313): gmk, Guanylate kinase (P60555; by sequence model)
- Prochlorococcus marinus (strain NATL2A): gmk, Guanylate kinase (Q46GV6; by sequence model)
- Prochlorococcus marinus (strain SARG / CCMP1375 / SS120): gmk, Guanylate kinase (Q7VDB6; by sequence model)
- Prochlorococcus marinus subsp. pastoris (strain CCMP1986 / NIES-2087 / MED4): gmk, Guanylate kinase (Q7V2K9; by sequence model)
- Protochlamydia amoebophila (strain UWE25): gmk, Guanylate kinase (Q6MDG3; by sequence model)
- Pseudoalteromonas atlantica (strain T6c / ATCC BAA-1087): gmk, Guanylate kinase (Q15Z10; by sequence model)
- Pseudoalteromonas translucida (strain TAC 125): gmk, Guanylate kinase (Q3IJH8; by sequence model)
- Pseudomonas aeruginosa (strain ATCC 15692 / DSM 22644 / CIP 104116 / JCM 14847 / LMG 12228 / 1C / PRS 101 / PAO1): gmk, Guanylate kinase (Q9HTM2)
- Pseudomonas fluorescens (strain ATCC BAA-477 / NRRL B-23932 / Pf-5): gmk, Guanylate kinase (Q4K3R4; by sequence model)
- Pseudomonas fluorescens (strain Pf0-1): gmk, Guanylate kinase (Q3K4L8; by sequence model)
- Pseudomonas putida (strain ATCC 47054 / DSM 6125 / CFBP 8728 / NCIMB 11950 / KT2440): gmk, Guanylate kinase (Q88C87; by sequence model)
- Pseudomonas savastanoi pv. phaseolicola (strain 1448A / Race 6) (Pseudomonas syringae pv. phaseolicola (strain 1448A / Race 6)): gmk, Guanylate kinase (Q48Q15; by sequence model)
- Pseudomonas syringae pv. syringae (strain B728a): gmk, Guanylate kinase (Q4ZZY8; by sequence model)
- Pseudomonas syringae pv. tomato (strain ATCC BAA-871 / DC3000): gmk, Guanylate kinase (Q88BE2; by sequence model)
- Psychrobacter arcticus (strain DSM 17307 / VKM B-2377 / 273-4): gmk, Guanylate kinase (Q4FQY7; by sequence model)
- Psychrobacter cryohalolentis (strain ATCC BAA-1226 / DSM 17306 / VKM B-2378 / K5): gmk, Guanylate kinase (Q1Q973; by sequence model)
- Ralstonia nicotianae (strain ATCC BAA-1114 / GMI1000) (Ralstonia solanacearum): gmk, Guanylate kinase (Q8XXF9; by sequence model)
- Rhizobium etli (strain ATCC 51251 / DSM 11541 / JCM 21823 / NBRC 15573 / CFN 42): gmk, Guanylate kinase (Q2KA85; by sequence model)
- Rhizobium johnstonii (strain DSM 114642 / LMG 32736 / 3841) (Rhizobium leguminosarum bv. viciae): gmk, Guanylate kinase (Q1MJ02; by sequence model)
- Rhizobium meliloti (strain 1021) (Ensifer meliloti) (Sinorhizobium meliloti): gmk, Guanylate kinase (Q92QZ2; by sequence model)
- Rhodococcus jostii (strain RHA1): gmk, Guanylate kinase (Q0S0L7; by sequence model)
- Rhodopirellula baltica (strain DSM 10527 / NCIMB 13988 / SH1): gmk, Guanylate kinase (Q7UP92; by sequence model)
- Rhodopseudomonas palustris (strain ATCC BAA-98 / CGA009): gmk, Guanylate kinase (P60556; by sequence model)
- Rhodopseudomonas palustris (strain BisB18): gmk, Guanylate kinase (Q215S7; by sequence model)
- Rhodopseudomonas palustris (strain BisB5): gmk, Guanylate kinase (Q135N9; by sequence model)
- Rhodopseudomonas palustris (strain HaA2): gmk, Guanylate kinase (Q2IX83; by sequence model)
- Rhodospirillum rubrum (strain ATCC 11170 / ATH 1.1.1 / DSM 467 / LMG 4362 / NCIMB 8255 / S1): gmk, Guanylate kinase (Q2RXB1; by sequence model)
- Rickettsia bellii (strain RML369-C): gmk, Guanylate kinase (Q1RK99; by sequence model)
- Rickettsia conorii (strain ATCC VR-613 / Malish 7): gmk, Guanylate kinase (Q92GC9)
- Rickettsia felis (strain ATCC VR-1525 / URRWXCal2) (Rickettsia azadi): gmk, Guanylate kinase (Q4UK55; by sequence model)
- Rickettsia prowazekii (strain Madrid E): gmk, Guanylate kinase (Q9ZCH7)
- Rickettsia typhi (strain ATCC VR-144 / Wilmington): gmk, Guanylate kinase (Q68VY3; by sequence model)
- Roseobacter denitrificans (strain ATCC 33942 / OCh 114) (Erythrobacter sp. (strain OCh 114)) (Roseobacter denitrificans): gmk, Guanylate kinase (Q166A7; by sequence model)
- Rubrobacter xylanophilus (strain DSM 9941 / JCM 11954 / NBRC 16129 / PRD-1): gmk, Guanylate kinase (Q1AVZ3; by sequence model)
- Ruegeria pomeroyi (strain ATCC 700808 / DSM 15171 / DSS-3) (Silicibacter pomeroyi): gmk, Guanylate kinase (Q5LS25; by sequence model)
- Ruegeria sp. (strain TM1040) (Silicibacter sp.): gmk, Guanylate kinase (Q1GH67; by sequence model)
- Saccharophagus degradans (strain 2-40 / ATCC 43961 / DSM 17024): gmk, Guanylate kinase (Q21EC9; by sequence model)
- Salinibacter ruber (strain DSM 13855 / M31): gmk, Guanylate kinase (Q2S6J5; by sequence model)
- Salmonella choleraesuis (strain SC-B67): gmk, Guanylate kinase (Q57I92; by sequence model)
- Salmonella paratyphi A (strain ATCC 9150 / SARB42): gmk, Guanylate kinase (Q5PC40; by sequence model)
- Salmonella typhi: gmk, Guanylate kinase (Q8Z2H9; by sequence model)
- Salmonella typhimurium (strain LT2 / SGSC1412 / ATCC 700720): gmk, Guanylate kinase (Q9X6M5)
- Schizosaccharomyces pombe (strain 972 / ATCC 24843) (Fission yeast): SPBC1198.05, Guanylate kinase (Q9P6I5)
- Shewanella denitrificans (strain OS217 / ATCC BAA-1090 / DSM 15013): gmk, Guanylate kinase (Q12IL8; by sequence model)
- Shewanella frigidimarina (strain NCIMB 400): gmk, Guanylate kinase (Q088T7; by sequence model)
- Shewanella oneidensis (strain ATCC 700550 / JCM 31522 / CIP 106686 / LMG 19005 / NCIMB 14063 / MR-1): gmk, Guanylate kinase (Q8EJU6; by sequence model)
- Shewanella sp. (strain MR-4): gmk, Guanylate kinase (Q0HE40; by sequence model)
- Shewanella sp. (strain MR-7): gmk, Guanylate kinase (Q0HZX1; by sequence model)
- Shewanella violacea (strain JCM 10179 / CIP 106290 / LMG 19151 / DSS12): gmk, Guanylate kinase (Q7WZE5; by sequence model)
- Shigella boydii serotype 4 (strain Sb227): gmk, Guanylate kinase (Q31UQ6; by sequence model)
- Shigella dysenteriae serotype 1 (strain Sd197): gmk, Guanylate kinase (Q329K8; by sequence model)
- Shigella flexneri: gmk, Guanylate kinase (P60548)
- Shigella sonnei (strain Ss046): gmk, Guanylate kinase (Q3YW11; by sequence model)
- Shouchella clausii (strain KSM-K16) (Alkalihalobacillus clausii): gmk, Guanylate kinase (Q5WFK3; by sequence model)
- Sodalis glossinidius (strain morsitans): gmk, Guanylate kinase (Q2NQS9; by sequence model)
- Sphingopyxis alaskensis (strain DSM 13593 / LMG 18877 / RB2256) (Sphingomonas alaskensis): gmk, Guanylate kinase (Q1GNB4; by sequence model)
- Staphylococcus aureus (strain COL): gmk, Guanylate kinase (Q5HGM3; by sequence model)
- Staphylococcus aureus (strain MRSA252): gmk, Guanylate kinase (Q6GHM6; by sequence model)
- Staphylococcus aureus (strain MSSA476): gmk, Guanylate kinase (Q6GA04; by sequence model)
- Staphylococcus aureus (strain MW2): gmk, Guanylate kinase (Q8NX22; by sequence model)
- Staphylococcus aureus (strain Mu50 / ATCC 700699): gmk, Guanylate kinase (P65219; by sequence model)
- Staphylococcus aureus (strain N315): gmk, Guanylate kinase (P99176; by sequence model)
- Staphylococcus aureus (strain NCTC 8325 / PS 47): gmk, Guanylate kinase (Q2G1U0; by sequence model)
- Staphylococcus aureus (strain USA300): gmk, Guanylate kinase (Q2FHM9; by sequence model)
- Staphylococcus aureus (strain bovine RF122 / ET3-1): gmk, Guanylate kinase (Q2YXF9; by sequence model)
- Staphylococcus epidermidis: gmk, Guanylate kinase (P0C0M8)
- Staphylococcus epidermidis (strain ATCC 12228 / FDA PCI 1200): gmk, Guanylate kinase (P0C0M9; by sequence model)
- Staphylococcus epidermidis (strain ATCC 35984 / DSM 28319 / BCRC 17069 / CCUG 31568 / BM 3577 / RP62A): gmk, Guanylate kinase (Q5HPY1; by sequence model)
- Staphylococcus haemolyticus (strain JCSC1435): gmk, Guanylate kinase (Q4L5R1; by sequence model)
- Staphylococcus saprophyticus subsp. saprophyticus (strain ATCC 15305 / DSM 20229 / NCIMB 8711 / NCTC 7292 / S-41): gmk, Guanylate kinase (Q49WZ1; by sequence model)
- Streptococcus agalactiae serotype III (strain NEM316): gmk, Guanylate kinase (P65220; by sequence model)
- Streptococcus agalactiae serotype Ia (strain ATCC 27591 / A909 / CDC SS700): gmk, Guanylate kinase (Q3K368; by sequence model)
- Streptococcus agalactiae serotype V (strain ATCC BAA-611 / 2603 V/R): gmk, Guanylate kinase (P65221; by sequence model)
- Streptococcus mutans serotype c (strain ATCC 700610 / UA159): gmk, Guanylate kinase (Q8DVK6; by sequence model)
- Streptococcus pneumoniae (strain ATCC BAA-255 / R6): gmk, Guanylate kinase (Q8DNR5; by sequence model)
- Streptococcus pneumoniae serotype 4 (strain ATCC BAA-334 / TIGR4): gmk, Guanylate kinase (Q97PA3; by sequence model)
- Streptococcus pyogenes serotype M1: gmk, Guanylate kinase (Q99YM5; by sequence model)
- Streptococcus pyogenes serotype M12 (strain MGAS2096): gmk, Guanylate kinase (Q1JAJ4; by sequence model)
- Streptococcus pyogenes serotype M12 (strain MGAS9429): gmk, Guanylate kinase (Q1JKP6; by sequence model)
- Streptococcus pyogenes serotype M18 (strain MGAS8232): gmk, Guanylate kinase (P65223; by sequence model)
- Streptococcus pyogenes serotype M2 (strain MGAS10270): gmk, Guanylate kinase (Q1JFN7; by sequence model)
- Streptococcus pyogenes serotype M28 (strain MGAS6180): gmk, Guanylate kinase (Q48S18; by sequence model)
- Streptococcus pyogenes serotype M3 (strain ATCC BAA-595 / MGAS315): gmk, Guanylate kinase (P0DB94; by sequence model)
- Streptococcus pyogenes serotype M3 (strain SSI-1): gmk, Guanylate kinase (P0DB95; by sequence model)
- Streptococcus pyogenes serotype M4 (strain MGAS10750): gmk, Guanylate kinase (Q1J5I6; by sequence model)
- Streptococcus pyogenes serotype M6 (strain ATCC BAA-946 / MGAS10394): gmk, Guanylate kinase (Q5XAP1; by sequence model)
- Streptococcus thermophilus (strain ATCC BAA-250 / LMG 18311): gmk, Guanylate kinase (Q5M3I4; by sequence model)
- Streptococcus thermophilus (strain CNRZ 1066): gmk, Guanylate kinase (Q5LYX1; by sequence model)
- Streptomyces avermitilis (strain ATCC 31267 / DSM 46492 / JCM 5070 / NBRC 14893 / NCIMB 12804 / NRRL 8165 / MA-4680): gmk, Guanylate kinase (Q827Q3; by sequence model)
- Streptomyces coelicolor (strain ATCC BAA-471 / A3(2) / M145): gmk, Guanylate kinase (Q9KXS0)
- Streptomyces kasugaensis: gmk, Guanylate kinase (Q8GAU4; by sequence model)
- Sulfurimonas denitrificans (strain ATCC 33889 / DSM 1251) (Thiomicrospira denitrificans (strain ATCC 33889 / DSM 1251)): gmk, Guanylate kinase (Q30PL1; by sequence model)
- Symbiobacterium thermophilum (strain DSM 24528 / JCM 14929 / IAM 14863 / T): gmk, Guanylate kinase (Q67PR9; by sequence model)
- Synechococcus elongatus (strain ATCC 33912 / PCC 7942 / FACHB-805) (Anacystis nidulans R2): gmk, Guanylate kinase (Q8KPQ7; by sequence model)
- Synechococcus sp. (strain ATCC 27144 / PCC 6301 / SAUG 1402/1) (Anacystis nidulans): gmk, Guanylate kinase (Q5N570; by sequence model)
- Synechococcus sp. (strain CC9311): gmk, Guanylate kinase (Q0I868; by sequence model)
- Synechococcus sp. (strain CC9605): gmk, Guanylate kinase (Q3ALX6; by sequence model)
- Synechococcus sp. (strain CC9902): gmk, Guanylate kinase (Q3AWM1; by sequence model)
- Synechococcus sp. (strain JA-2-3B'a(2-13)) (Cyanobacteria bacterium Yellowstone B-Prime): gmk, Guanylate kinase (Q2JQ59; by sequence model)
- Synechococcus sp. (strain JA-3-3Ab) (Cyanobacteria bacterium Yellowstone A-Prime): gmk, Guanylate kinase (Q2JQB9; by sequence model)
- Synechocystis sp. (strain ATCC 27184 / PCC 6803 / Kazusa): gmk, Guanylate kinase (P72648)
- Syntrophomonas wolfei subsp. wolfei (strain DSM 2245B / Goettingen): gmk, Guanylate kinase (Q0AXK8; by sequence model)
- Syntrophotalea carbinolica (strain DSM 2380 / NBRC 103641 / GraBd1) (Pelobacter carbinolicus): gmk, Guanylate kinase (Q3A523; by sequence model)
- Syntrophus aciditrophicus (strain SB): gmk, Guanylate kinase (Q2LQ62; by sequence model)
- Thermobifida fusca (strain YX): gmk, Guanylate kinase (Q47R17; by sequence model)
- Thermosynechococcus vestitus (strain NIES-2133 / IAM M-273 / BP-1): gmk, Guanylate kinase (Q8DMQ7; by sequence model)
- Thermotoga maritima (strain ATCC 43589 / DSM 3109 / JCM 10099 / NBRC 100826 / MSB8): gmk, Guanylate kinase (Q9X215)
- Thermus thermophilus (strain ATCC 27634 / DSM 579 / HB8): gmk, Guanylate kinase (Q5SI18; by sequence model)
- Thermus thermophilus (strain ATCC BAA-163 / DSM 7039 / HB27): gmk, Guanylate kinase (Q72ID5; by sequence model)
- Thiobacillus denitrificans (strain ATCC 25259 / T1): gmk, Guanylate kinase (Q3SLI4; by sequence model)
- Trichodesmium erythraeum (strain IMS101): gmk, Guanylate kinase (Q110R6; by sequence model)
- Trichormus variabilis (strain ATCC 29413 / PCC 7937) (Anabaena variabilis): gmk, Guanylate kinase (Q3MD38; by sequence model)
- Tropheryma whipplei (strain TW08/27) (Whipple's bacillus): gmk, Guanylate kinase (Q83HT8; by sequence model)
- Tropheryma whipplei (strain Twist) (Whipple's bacillus): gmk, Guanylate kinase (Q83GE3; by sequence model)
- Ureaplasma parvum serovar 3 (strain ATCC 700970): gmk, Guanylate kinase (Q9PQS9)
- Vibrio cholerae serotype O1 (strain ATCC 39315 / El Tor Inaba N16961): gmk, Guanylate kinase (Q9KNM4)
- Vibrio parahaemolyticus serotype O3:K6 (strain RIMD 2210633): gmk, Guanylate kinase (Q87TA9; by sequence model)
- Vibrio vulnificus (strain CMCP6): gmk, Guanylate kinase (Q8DDV6; by sequence model)
- Vibrio vulnificus (strain YJ016): gmk, Guanylate kinase (Q7MPW9; by sequence model)
- Wigglesworthia glossinidia brevipalpis: gmk, Guanylate kinase (Q8D2E8; by sequence model)
- Wolbachia pipientis wMel: gmk, Guanylate kinase (Q73HV1; by sequence model)
- Wolbachia sp. subsp. Brugia malayi (strain TRS): gmk, Guanylate kinase (Q5GS56; by sequence model)
- Wolinella succinogenes (strain ATCC 29543 / DSM 1740 / CCUG 13145 / JCM 31913 / LMG 7466 / NCTC 11488 / FDC 602W) (Vibrio succinogenes): gmk, Guanylate kinase (Q7MAK5; by sequence model)
- Xanthomonas campestris pv. campestris (strain 8004): gmk, Guanylate kinase (Q4UY41; by sequence model)
- Xanthomonas campestris pv. campestris (strain ATCC 33913 / DSM 3586 / NCPPB 528 / LMG 568 / P 25): gmk, Guanylate kinase (Q8P5T7; by sequence model)
- Xanthomonas citri pv. citri (strain 306): gmk, Guanylate kinase (Q8PH65; by sequence model)
- Xanthomonas euvesicatoria pv. vesicatoria (strain 85-10) (Xanthomonas campestris pv. vesicatoria): gmk, Guanylate kinase (Q3BPS0; by sequence model)
- Xanthomonas oryzae pv. oryzae (strain KACC10331 / KXO85): gmk, Guanylate kinase (Q5H3S2; by sequence model)
- Xanthomonas oryzae pv. oryzae (strain MAFF 311018): gmk, Guanylate kinase (Q2P6N0; by sequence model)
- Xylella fastidiosa (strain 9a5c): gmk, Guanylate kinase (Q9PD76)
- Xylella fastidiosa (strain Temecula1 / ATCC 700964): gmk, Guanylate kinase (Q87DG5; by sequence model)
- Yersinia pestis: gmk, Guanylate kinase (Q8ZJQ2; by sequence model)
- Yersinia pestis bv. Antiqua (strain Antiqua): gmk, Guanylate kinase (Q1C258; by sequence model)
- Yersinia pestis bv. Antiqua (strain Nepal516): gmk, Guanylate kinase (Q1CCZ3; by sequence model)
- Yersinia pseudotuberculosis serotype I (strain IP32953): gmk, Guanylate kinase (Q66GE5; by sequence model)
- Zymomonas mobilis subsp. mobilis (strain ATCC 31821 / ZM4 / CP4): gmk, Guanylate kinase (Q5NQE8; by sequence model)

Literature: PMID:5333666, PMID:31201273, PMID:211390, PMID:211389, PMID:4307347
